# Rupatadine
KEGG drug group DG01118

[Class]
  Anti-allergic agent
  DG01557  Histamine receptor antagonist
  DG01482  Histamine receptor H1 antagonist
  Metabolizing enzyme substrate
  DG01633  CYP3A/CYP3A4 substrate
  DG02913  CYP3A4 substrate

[Members]
  D07407  Rupatadine (USAN/INN)
  D08497  Rupatadine fumarate (JAN/USAN)  <JP>

[Comment]
  ATC code: R06AX28
